(Gal)3 (GlcNAc)5 (Man)3 (Neu5Ac)3
KEGG glycan G05512

[Properties]
* Mass: 2880.6
* Composition: (Gal)3 (GlcNAc)5 (Man)3 (Neu5Ac)3

[Cross-references]
* CCSD
* GlyTouCan: G93148GC
* JCGGDB: JCGG-STR011721
